Regulon: NagR regulon
Organism: Shewanella sp ANA-3
Source: RegPrecise 3
Regulator type: Transcription factor
Regulation mode: repressor
Size: 19 genes in 8 operons
Method: comparative genomics reconstruction; positions are relative to the first gene's start codon
Biological process: N-acetylglucosamine utilization
Effector: N-acetylglucosamine
Regulator family: LacI
Regulator locus tag: Shewana3_3122
Regulog: NagR - Shewanellaceae

Regulated operons:
- SO0854-SO0853-SO0852-SO0851-SO0850. Site: TATGACAACGTTGTCAAA at -91 (score 5.4). Genes: SO0854 (Shewana3_3424): Type IV pilus biogenesis protein PilE; SO0853 (Shewana3_3425): Type IV fimbrial biogenesis protein FimT; SO0852 (Shewana3_3426): Type IV fimbrial biogenesis protein PilV; SO0851 (Shewana3_3427): prepilin-type cleavage/methylation-like protein; SO0850 (Shewana3_3428): Type IV fimbrial biogenesis protein PilX.
- chiA. Site: AATGACAACGTTGTCATT at -214 (score 6.6). Genes: chiA (Shewana3_2984): Chitinase (EC 3.2.1.14).
- duf81. Site: TGTGACAACGCTGTCTTT at -66 (score 5.2). Genes: duf81 (Shewana3_3118): protein of unknown function DUF81.
- pilM-mcp_nag-hex. Site: AATGACAACGCTGTCATC at -294 (score 6.4). Genes: pilM (Shewana3_3117): homolog of type IV pilus assembly protein PilM; mcp_nag (Shewana3_3116): N-acetylglucosamine regulated methyl-accepting chemotaxis protein; hex (Shewana3_3115): Beta-hexosaminidase (EC 3.2.1.52).
- nagR. Site: GCTGACAACGCTGTCGGC at -96 (score 5.1). Genes: nagR (Shewana3_3122): Transcriptional regulator of N-acetylglucosamine utilization, LacI family.
- nagP. Site: AATGACAGCGTTGTCTTT at -177 (score 6.1). Genes: nagP (Shewana3_3110): N-acetylglucosamine transporter, NagP.
- omp_nag-trpX-sapC. Site: CATGACAGCGTTGTCATT at -74 (score 6.2). Genes: omp_nag (Shewana3_3121): N-acetylglucosamine-regulated TonB-dependent outer membrane receptor; trpX (Shewana3_3120): Tryptophan halogenase; sapC (Shewana3_3119): Peptide transport system permease protein sapC (TC 3.A.1.5.5).
- nagK-nagB2-nagA-nagX. Site: AATGACAACGCTGTCATT at -114 (score 6.4). Genes: nagK (Shewana3_3114): N-acetylglucosamine kinase of eukaryotic type (EC 2.7.1.59); nagB2 (Shewana3_3113): Glucosamine-6-phosphate deaminase [isomerizing], alternative (EC 3.5.99.6); nagA (Shewana3_3112): N-acetylglucosamine-6-phosphate deacetylase (EC 3.5.1.25); nagX (Shewana3_3111): N-acetylglucosamine related transporter, NagX.
